octopine/nopaline transport system substrate-binding protein
KEGG ortholog K10018
Symbol: occT, nocT

[Pathways]
* ABC transporters (map02010)

[Functional classification]
* KEGG Orthology (KO) > Brite Hierarchies > Protein families: signaling and cellular processes > Transporters
* Transporters > ABC transporters, prokaryotic type > Phosphate and amino acid transporters > Octopine/nopaline transporter

[Cross-references]
* COG: COG0834
* TC: 3.A.1.3.5 3.A.1.3.6

[References]
* Walshaw DL et al. Distribution of a sub-class of bacterial ABC polar amino acid transporter and identification of an N-terminal region involved in solute specificity. FEBS Lett 414:397-401 (1997) PMID:9315727
* Valdivia RH et al. Characterization of a putative periplasmic transport system for octopine accumulation encoded by Agrobacterium tumefaciens Ti plasmid pTiA6. J Bacteriol 173:6398-405 (1991) PMID:1655707
* Zanker H et al. Opine transport genes in the octopine (occ) and nopaline (noc) catabolic regions in Ti plasmids of Agrobacterium tumefaciens. J Bacteriol 174:841-9 (1992) PMID:1732218
